MNXR180364: CYSPH-RXN

Reaction: O-phospho-L-homoserine (MNXM1334) + L-cysteine (MNXM738068) = D-cystathionine (MNXM729663) + phosphate (MNXM9)
Mass and charge balanced.
Compounds:
- O-phospho-L-homoserine (MNXM1334; chebi:57590), C4H8NO6P, charge -2, SMILES [NH3+][C@@H](CCOP(=O)([O-])[O-])C(=O)[O-]
- L-cysteine (MNXM738068; chebi:35235), C3H7NO2S, charge 0, SMILES [NH3+][C@@H](CS)C(=O)[O-]
- D-cystathionine (MNXM729663; metacycM:CPD0-1563), C7H14N2O4S, charge 0, SMILES [NH3+][C@H](CCSC[C@@H]([NH3+])C(=O)[O-])C(=O)[O-]
- phosphate (MNXM9; chebi:43474), HO4P, charge -2, SMILES [H]OP(=O)([O-])[O-]
EC numbers: 2.5.1.-

The same reaction in each source database:
- ModelSEED rxn33742 (CYSPH-RXN; rxn226_c): L-Cysteine + O-Phospho-L-homoserine = Phosphate + Cystathionine
